WDR5 (WD repeat domain 5)
Signalling relations curated in SPIKE. Organism: Homo sapiens.

Member of: ATAC-type  (complex); ATAC-(p/CAF) (complex); SETD1-COMPASS (complex); MLL3/4-COMPASS (complex); MLL1/2-COMPASS (complex)
Interacts with: DTL (Y2H) [PMID 17145710]; HCFC1 (Y2H) [PMID 17145710]; KMT2A [PMID 16878130]; SNRNP40 (Y2H) [PMID 17145710]; DDB1 (Y2H) [PMID 17145710]; GTF2B (IP) [PMID 16713569]; MBIP (IP) [PMID 16189514, 16713569]; PASK (Y2H) [PMID 17145710, 17353931]; CHD8 (IP) [PMID 20085832]; ACAA1 (IP) [PMID 16713569]; CUL4A (Y2H) [PMID 17145710]; GRWD1 (Y2H) [PMID 17145710]; RBBP5 (IP) [PMID 16713569]; ATN1 (IP) [PMID 16713569]; CUL4B (Y2H) [PMID 17145710]; MCC (Y2H) [PMID 17145710]; H3C2 [PMID 16946699]